cadmium acetate
Cricetulus griseus, Comparative Toxicogenomics Database, MeSH C028031

Cadmium acetate results in decreased activity of protein:
- CAT, GSR (PMID 8951241)

Cadmium acetate results in increased mutagenesis of gene:
- HPRT1 (PMID 8951241)

Interactions in context:
- Amitrole promotes the reaction [cadmium acetate results in increased mutagenesis of HPRT1 gene] (PMID 8951241)
- Mannitol inhibits the reaction [cadmium acetate results in increased mutagenesis of HPRT1 gene] (PMID 8951241)

Effects on cell and tissue processes:
- Amitrole promotes the reaction [cadmium acetate results in decreased cell population proliferation], in CHO Cells (PMID 8951241)
- cadmium acetate results in decreased cell population proliferation, in CHO Cells (PMID 8951241)
- Mannitol inhibits the reaction [cadmium acetate results in decreased cell population proliferation], in CHO Cells (PMID 8951241)
- cadmium acetate results in decreased glutathione biosynthetic process, in CHO Cells (PMID 8951241)
- cadmium acetate results in decreased glutathione peroxidase activity, in CHO Cells (PMID 8951241)
